Phospholipid metabolism in Lacticaseibacillus casei (strain BL23) (Lactobacillus casei)

Class: Lipid metabolism

Member: Phosphate acyltransferase, gene plsX (LCABL_18290), UniProt B3WEV8, EC 2.3.1.274
  a fatty acyl-[ACP] + phosphate = an acyl phosphate + holo-[ACP] [RHEA:42292]
  Location: Cytoplasm
  Evidence for the pathway: by sequence model
Member: Glycerol-3-phosphate acyltransferase, gene plsY (LCABL_16310), UniProt B3WEB1, EC 2.3.1.275
  an acyl phosphate + sn-glycerol 3-phosphate = a 1-acyl-sn-glycero-3-phosphate + phosphate [RHEA:34075]
  Location: Cell membrane; Multi-pass membrane protein
  Function: Catalyzes the transfer of an acyl group from acyl-phosphate (acyl-PO(4)) to glycerol-3-phosphate (G3P) to form lysophosphatidic acid (LPA). This enzyme utilizes acyl-phosphate as fatty acyl donor, but not acyl-CoA or acyl-ACP.
  Evidence for the pathway: by sequence model
